Enriched pathway visualization with KEGG Mapper
Profiling of Lymphovascular Space Invasion in Cervical Cancer Revealed PI3K/Akt Signaling Pathway Overactivation and Heterogenic Tumor-Immune Microenvironments. Yeseul Choi, et al. Life (Basel). 2023 Dec;13(12). PMC10744523, F3

Enriched pathway visualization with KEGG Mapper. Up−regulated LVSI DEGs are highlighted in red. (A) “Pathway in Cancer”; all signals lead toward ‘Sustained Angiogenesis’, ‘Evading Apoptosis’, and ‘Proliferation’, which are highlighted in orange. (B) “PI3K−Akt Signaling Pathway”

Candidate Homo sapiens genes, from OCR of the figure and alias matching: IL4I1, GAD1, SLC50A1, UCN3, FZD4, NMUR1, LPAR3, LGR6, MRGPRX3, MRGPRX4, GPR151, OXER1, GPRC6A, MRGPRX1, VN1R17P, GPR166P, GRM1, GRM2, GRM3, GRM4, GRM5, GRM6, GRM7, GRM8, CASR, GABBR1, GABBR2, GPR156, GPR158, GPR179, GPRC5A, GPRC5B, GPRC5C, GPRC5D, VIL1, HP, HIF1A, EPAS1, HIF3A, ARNT, ARNT2, BMAL1, FBXO38, CBL, CUX1, CYTIP, CRTAP, STK39, MAPK1, MAPK3, MAPK11, MAPK12, MAPK13, MAPK14, MAPK8, MAPK9, MAPK10, PPARA, PPARD, PPARG, THOP1, LINC00273, TOP1, TOP1MT, TOP3A, TOP3B, TOP2A, TOP2B, TCFL5, DDOST, MCF2L, DUSP23, PTPMT1, TERC, TECR
